# Transferred to 1.21.99.4
EC 1.97.1.10
Class: Oxidoreductases > Other oxidoreductases > Sole sub-subclass for oxidoreductases that do not belong in the other subclasses

Comment:
- Transferred entry: thyroxine 5'-deiodinase. Now EC 1.21.99.4 thyroxine 5'-deiodinase

History:
- EC 1.97.1.10 created 1984 as EC 3.8.1.4, transferred 2003 to EC 1.97.1.10, deleted 2015
